MNXR106833: R01120

Reaction: CMP-N-acetyl-beta-neuraminate (MNXM1103953) = a glycolipid (MNXM4601)
Not balanced or not checked.
Compounds:
- CMP-N-acetyl-beta-neuraminate (MNXM1103953; chebi:57812), C20H29N4O16P, charge -2, SMILES CC(=O)N[C@H]1[C@H]([C@H](O)[C@H](O)CO)O[C@](OP(=O)([O-])OC[C@H]2O[C@@H](N3C=CC(N)=NC3=O)[C@H](O)[C@@H]2O)(C(=O)[O-])C[C@@H]1O
- a glycolipid (MNXM4601; chebi:33563)

The same reaction in each source database:
- KEGG R01120: CMP-N-acetylneuraminate <=> Glycolipid
- ModelSEED rxn05932 (R01120): CMP-N-acetylneuraminate = Glycolipid
